SEC21 (SGD:S000005231)
GO-CAM causal activity model. Organism: Saccharomyces cerevisiae S288C.

Annotated activities:
- SEC21 acts in endoplasmic reticulum to Golgi vesicle-mediated transport [mutant phenotype: PMID 1461285]
- SEC21 acts occurs in endoplasmic reticulum exit site [direct assay: PMID 40699735]
- SEC22 acts occurs in endoplasmic reticulum exit site [direct assay: PMID 40699735]
- SEC13 acts occurs in endoplasmic reticulum exit site [direct assay: PMID 40699735]
- SEC21 acts in retrograde vesicle-mediated transport, Golgi to endoplasmic reticulum [mutant phenotype: PMID 8001155]
- SEC21 has no recorded molecular function [no data found: GO_REF:0000015]
Other statements:
- SEC21 (part of COPI vesicle coat) [direct assay: PMID 1461285]